Regulatory protein SdiA (sdiA, UniProt P07026)

Organism: Escherichia coli K-12

Regulation
Regulatory protein SdiA inhibits (-) Promoter

Function
Activates cell division by specifically increasing transcription from one of the two promoters that lie immediately upstream of the ftsQAZ gene cluster. Activates ydiV expression in response to extracellular autoinducer AI-1 (Vibrio fischeri autoinducer oxoC6).